Compound: 2-Carboxy-2-hydroxy-8-carboxychromene
KEGG compound C14094

Properties:
* Formula: C11H8O6
* Exact mass: 236.0321
* Mol weight: 236.18

Reactions:
* 1,2-Dihydroxy-8-carboxynaphthalene + Oxygen <=> 2-Carboxy-2-hydroxy-8-carboxychromene (R06921, EC 1.13.-.-)
* 2-Carboxy-2-hydroxy-8-carboxychromene <=> 2-Hydroxy-3-carboxybenzalpyruvate (R06922, EC 5.3.99.-)

Pathways:
* Naphthalene degradation (map00626)
* Microbial metabolism in diverse environments (map01120)

Cross-references:
* PubChem: 854330
* NIKKAJI: J2.787.870I
